Curated chemical-gene interactions, Comparative Toxicogenomics Database
Organism: organism not stated

The compound results in decreased activity of protein:
- TOP2A (PMID 17368022)

The compound results in increased activity of protein:
- TP53 (PMID 18557930)

Interactions in context:
- [ABCB1 protein co-treated with MGMT protein mutant form] results in decreased susceptibility to the compound (PMID 16733832)
- Verapamil inhibits the reaction [[ABCB1 protein co-treated with MGMT protein mutant form] results in decreased susceptibility to the compound] (PMID 16733832)
- [ABCC1 protein co-treated with MGMT protein mutant form] results in decreased susceptibility to the compound (PMID 16733832)
- Verapamil inhibits the reaction [[ABCC1 protein co-treated with MGMT protein mutant form] results in decreased susceptibility to the compound] (PMID 16733832)
- BCL2 protein results in decreased susceptibility to the compound (PMID 23123298)
- [ABT-737 co-treated with the compound] results in decreased activity of MCL1 protein (PMID 21880625)
- [SAO protein co-treated with Spermine] results in increased susceptibility to the compound (PMID 17610128)

Effects on cell and tissue processes:
- BMP2 protein affects the reaction [naringin inhibits the reaction [the compound results in increased apoptotic process]], in Osteoblasts (PMID 18495116)
- the compound results in increased apoptotic process, in Cerebral Cortex, Neurons (PMID 14980204)
- the compound results in increased apoptotic process, in Osteoblasts (PMID 18495116)
- GPX4 protein inhibits the reaction [the compound results in increased apoptotic process], in Fibroblasts, Cell Line (PMID 10506188)
- GSTP1 protein inhibits the reaction [the compound results in increased apoptotic process], in Cell Line, Kidney (PMID 16819303)
- naringin inhibits the reaction [the compound results in increased apoptotic process], in Osteoblasts (PMID 18495116)
- NOG protein inhibits the reaction [naringin inhibits the reaction [the compound results in increased apoptotic process]], in Osteoblasts (PMID 18495116)
- the compound results in increased cell cycle, in Cerebral Cortex, Neurons (PMID 14980204)
- [the compound co-treated with CALR protein] results in increased cell death, in Lower Extremity (PMID 17187072)
- [SAO protein co-treated with Spermine] promotes the reaction [the compound results in increased cell death] (PMID 17610128)
- the compound results in increased nucleic acid phosphodiester bond hydrolysis (PMID 11053256, 11716434)
- the compound results in increased positive regulation of apoptotic process (PMID 27635674)

Compound: Etoposide (MeSH D005047)
